Reactions and enzymes of one metabolic pathway
- pantetheine-phosphate adenylyltransferase (EC 2.7.7.3) [Homo sapiens COASY; Mus musculus Coasy; Saccharomyces cerevisiae S288C CAB4; Escherichia coli K-12 coaD; Arabidopsis thaliana COAD; Bacillus subtilis subsp. subtilis str. 168 coaD]: ATP + pantetheine 4'-phosphate = diphosphate + 3'-dephospho-CoA
   note: natural substrates
   ids: KEGG R03035; MetaCyc PANTEPADENYLYLTRAN-RXN; SABIO-RK 12078,2884; BRENDA BR47876
- phosphopantothenate-cysteine ligase (ATP) (EC 6.3.2.51) [Homo sapiens PPCS; Mus musculus Ppcs; Arabidopsis thaliana PPCS1]: ATP + (R)-4'-phosphopantothenate + L-cysteine = AMP + diphosphate + N-[(R)-4'-phosphopantothenoyl]-L-cysteine
   note: natural substrates
   ids: KEGG R04230; MetaCyc RXN66-555; BRENDA BR52070
- dephospho-CoA kinase (EC 2.7.1.24) [Homo sapiens COASY; Mus musculus Coasy; Saccharomyces cerevisiae S288C CAB5; Escherichia coli K-12 coaE; Arabidopsis thaliana COAE; Bacillus subtilis subsp. subtilis str. 168 coaE]: ATP + 3'-dephospho-CoA = ADP + CoA
   note: natural substrates
   ids: KEGG R00130; MetaCyc DEPHOSPHOCOAKIN-RXN; SABIO-RK 48; BRENDA BR48063
- phosphopantothenoylcysteine decarboxylase (EC 4.1.1.36) [Homo sapiens PPCDC; Mus musculus Ppcdc; Escherichia coli K-12 coaBC; Arabidopsis thaliana HAL3A, HAL3B; Bacillus subtilis subsp. subtilis str. 168 coaBC]: N-[(R)-4'-phosphopantothenoyl]-L-cysteine = pantotheine 4'-phosphate + CO2
   note: natural substrates
   ids: KEGG R03269; MetaCyc P-PANTOCYSDECARB-RXN; SABIO-RK 3090; BRENDA BR295
Gene names in square brackets are Swiss-Prot proteins with that EC number.

Pathway: coenzyme A biosynthesis II (eukaryotic) (MetaCyc pathway; reactions matched in BKMS-react)